Caption: NAD+ biosynthesis pathways in yeast. Biosynthesis: the de novo pathway (left panel, simplified view) converts L-tryptophan (L-Trp) to quinolinic acid (QA) via Bna2, Bna7, Bna4, Bna5, and Bna1. QA is converted to nicotinic acid mononucleotide (NaMN) via Bna6. NA-NAM salvage (middle panel) also produces NaMN by conversion of nicotinamide (NAM) to nicotinic acid (NA) via Pnc1. Npt1 converts NA to NaMN, which is then converted to nicotinic acid adenine dinucleotide (NaAD) by the NMNATs, Nma1 and Nma2. NaAD is converted to NAD+ by Qns1. In NR salvage (right panel), nicotinamide riboside (NR) is converted to nicotinamide mononucleotide (NMN) by NR kinase Nrk1, which is then converted to NAD+ by Pof1, Nma1, and Nma2. Degradation and recycling: NAD+ is converted to NAM by the Sir2 family of sirtuins or to NMN by NADases. NMN is converted to NR nucleotidases/phosphatases Isn1, Sdt1, and Pho8. NR can be converted to NAM via nucleosidases Urh1 and Pnp1, which then enters NA-NAM salvage
Paper: NAD+ Homeostasis and Autophagy: Integrated Control Through Nutrient Signaling in Yeast and Mammals. Matilda McDaniel, et al. Cells. 2025 Oct;14(19). PMC12523741, F1
Pathway figure: NAD+ biosynthesis pathways in yeast
